Type: complex
Organism: Homo sapiens

Curated causal relations that act on it:
- C3 (Complement C3) is a component of [this complex]; regulator modified by cleavage:Arg748.
  Evidence (PMID 31331124; complement C3b fragment: PRO_0000005911): C3b associates with C3 convertase to form C5 convertase and cleaves C5.
- C3 convertase complex (complex: C2, C4A, C4B) is a component of [this complex].
  Evidence (PMID 31331124): C3b associates with C3 convertase to form C5 convertase and cleaves C5.

Regulated entity: C5 convertase complex
Identifier: SIGNOR-C312
Members: C3, C3 convertase complex